Equation: isoorientin + S-adenosyl-L-methionine = isoscoparin + S-adenosyl-L-homocysteine + H(+)
Left side:
- isoorientin [isoorientin(1−)]: CHEBI:58333; formula C21H19O11, charge -1; SMILES O=c1cc(-c2ccc(O)c(O)c2)oc2cc([O-])c([C@@H]3O[C@H](CO)[C@@H](O)[C@H](O)[C@H]3O)c(O)c12
- S-adenosyl-L-methionine [S-adenosyl-L-methionine zwitterion]: CHEBI:59789; formula C15H23N6O5S, charge 1; SMILES C[S+](CC[C@H]([NH3+])C(=O)[O-])C[C@H]1O[C@@H](n2cnc3c(N)ncnc32)[C@H](O)[C@@H]1O
Right side:
- isoscoparin [isoscoparin-7-olate]: CHEBI:58407; formula C22H21O11, charge -1; SMILES COc1cc(-c2cc(=O)c3c(O)c([C@@H]4O[C@H](CO)[C@@H](O)[C@H](O)[C@H]4O)c([O-])cc3o2)ccc1O
- S-adenosyl-L-homocysteine [S-adenosyl-L-homocysteine zwitterion]: CHEBI:57856; formula C14H20N6O5S, charge 0; SMILES Nc1ncnc2c1ncn2[C@@H]1O[C@H](CSCC[C@H]([NH3+])C(=O)[O-])[C@@H](O)[C@H]1O
- H(+) [hydron]: CHEBI:15378; formula H, charge 1; SMILES [H+]
Reaction SMILES (left to right): O=C1C=C(C2=CC(O)=C(O)C=C2)OC2=C1C(O)=C([C@@H]1O[C@H](CO)[C@@H](O)[C@H](O)[C@H]1O)C([O-])=C2.C[S+](CC[C@H]([NH3+])C(=O)[O-])C[C@H]1O[C@@H](N2C=NC3=C2N=CN=C3N)[C@H](O)[C@@H]1O>>COC1=C(O)C=CC(C2=CC(=O)C3=C(C=C([O-])C([C@@H]4O[C@H](CO)[C@@H](O)[C@H](O)[C@H]4O)=C3O)O2)=C1.NC1=NC=NC2=C1N=CN2[C@@H]1O[C@H](CSCC[C@H]([NH3+])C(=O)[O-])[C@@H](O)[C@H]1O.[H+]
Status: approved, chemically balanced.

Enzyme classification: EC 2.1.1.78, isoorientin 3'-O-methyltransferase
Gene Ontology function: GO:0030756 isoorientin 3'-O-methyltransferase activity
Cross-references: MetaCyc ISOORIENTIN-3-O-METHYLTRANSFERASE-RXN; KEGG R03731
Comment: Published in: van Brederode, J., Kamps-Heinsbroek, R. and Mastenbroek, O. Biochemical and ontogenetic evidence that the ferulic acid and isoscoparin formation in silene are catalyzed by different enzymes. Z. Pflanzenphysiol. 106 (1982) 43–53.
Rhea entry RHEA:24096.
